heterogeneous nuclear ribonucleoprotein R
KEGG ortholog K13161
Symbol: HNRNPR

## Diseases
  Neurodevelopmental disorder with dysmorphic facies and skeletal and brain abnormalities (H03018)

## Functional classification
  KEGG Orthology (KO) > Brite Hierarchies > Protein families: genetic information processing > Spliceosome
  Spliceosome > Complex C > Other components > hnRNP proteins

## Genes in model organisms
  Homo sapiens (human): HNRNPR
  Mus musculus (house mouse): Hnrnpr
  Arabidopsis thaliana (thale cress): AT3G52660, LIF2
  Rattus norvegicus (rat): Hnrnpr
  Oryza sativa japonica (Japanese rice): 4348127, 4349728, 4350209, 4351445

## References
  Fukuda A et al. Heterogeneous nuclear ribonucleoprotein R enhances transcription from the naturally configured c-fos promoter in vitro. J Biol Chem 284:23472-80 (2009) doi:10.1074/jbc.M109.013656
